Pathway: UDP-N-acetyl-alpha-D-glucosamine biosynthesis
Organism: Salmonella enteritidis PT4 (strain P125109)

Class: Nucleotide-sugar biosynthesis

Sub-pathway: N-acetyl-alpha-D-glucosamine 1-phosphate from alpha-D-glucosamine 6-phosphate (route II)
Step 2 of 2: Bifunctional protein GlmU, gene glmU (SEN3676), UniProt B5QUS1, EC 2.7.7.23, 2.3.1.157
  alpha-D-glucosamine 1-phosphate + acetyl-CoA = N-acetyl-alpha-D-glucosamine 1-phosphate + CoA + H(+) [RHEA:13725]
  N-acetyl-alpha-D-glucosamine 1-phosphate + UTP + H(+) = UDP-N-acetyl-alpha-D-glucosamine + diphosphate [RHEA:13509]
  Cofactors: Mg(2+)
  Location: Cytoplasm
  Function: Catalyzes the last two sequential reactions in the de novo biosynthetic pathway for UDP-N-acetylglucosamine (UDP-GlcNAc). The C-terminal domain catalyzes the transfer of acetyl group from acetyl coenzyme A to glucosamine-1-phosphate (GlcN-1-P) to produce N-acetylglucosamine-1-phosphate (GlcNAc-1-P), which is converted into UDP-GlcNAc by the transfer of uridine 5-monophosphate (from uridine 5-triphosphate), a reaction catalyzed by the N-terminal domain.
  Evidence for the pathway: by sequence model

Sub-pathway: UDP-N-acetyl-alpha-D-glucosamine from N-acetyl-alpha-D-glucosamine 1-phosphate
Step 1 of 1: Bifunctional protein GlmU, gene glmU (SEN3676), UniProt B5QUS1, EC 2.7.7.23, 2.3.1.157
  alpha-D-glucosamine 1-phosphate + acetyl-CoA = N-acetyl-alpha-D-glucosamine 1-phosphate + CoA + H(+) [RHEA:13725]
  N-acetyl-alpha-D-glucosamine 1-phosphate + UTP + H(+) = UDP-N-acetyl-alpha-D-glucosamine + diphosphate [RHEA:13509]
  Cofactors: Mg(2+)
  Location: Cytoplasm
  Function: Catalyzes the last two sequential reactions in the de novo biosynthetic pathway for UDP-N-acetylglucosamine (UDP-GlcNAc). The C-terminal domain catalyzes the transfer of acetyl group from acetyl coenzyme A to glucosamine-1-phosphate (GlcN-1-P) to produce N-acetylglucosamine-1-phosphate (GlcNAc-1-P), which is converted into UDP-GlcNAc by the transfer of uridine 5-monophosphate (from uridine 5-triphosphate), a reaction catalyzed by the N-terminal domain.
  Evidence for the pathway: by sequence model
